GARNL3: pathway-derived functional interactions
Reactome functional interaction network. Organism: Homo sapiens.

GARNL3 acts on [catalysis] RAP1A, RAP1B.
GARNL3 is acted on by [catalysis] GNG10, GNG12, GNG13, GNG2, GNG3, GNG4, GNG5, GNG7, GNG8, GNGT1, GNGT2.